#; skf

Organism: Bacillus subtilis 168
Source: DBTBS 4.1

Genes; Synonyms; Direction; Genome position; function, COG ID and conserved groups, where given
ybcO; skfA; +; 213926..214093
ybcP; ybcQ, skfB, ybcQ; +; 214160..215392
ybcS; skfC; +; 215389..215946
ybcT; skfD; +; 215943..216878
ybdA; skfE; +; 216897..217616
ybdB; skfF; +; 217681..219027
ybdD; skfG; +; 219074..219487
ybdE; skfH; +; 219593..220018
Operon evidence: Northern blotting (6.5 kb transcript)
Reference: Gonzalez-Pastor JE, et al. (2003), Allenby NEE, et al. (2006)
Comments: Northern blotting during during phosphate limitation showed an intense 0.25 kb skfA-specific transcript, and a weaker 6.5 kb skfABCDEFGh transcript. The skfA transcript is stabilized by a stem-loop structure in the skfA-skfB intergenic region.
Binding factor
Regulation; Location; Absolute position; Binding seq.(cis-element); Experimental evidence
AbrB; Negative; ND; ND; ND
Fujita M, et al. (2005): RG
PhoP; Positive; ND; ND; ND
Allenby NEE, et al. (2006): DB RG NB GS
SigA; Promoter; -64:+4; 213824..213891; AATTTTTAGGATAATATACAAAATCCCCCTTACTTCGACAATTGCAATCTGGTATTATCGTATCGCAT
Chen G, et al. (2006): PE
Spo0A; Positive; -64:+4; 213824..213891; AATTTTTAGGATAATATACAAAATCCCCCTTACTTCGACAATTGCAATCTGGTATTATCGTATCGCAT
Molle V, et al. (2003): GS CH Fujita M, et al. (2005): RG OV, gfp fusion, GS Chen G, et al. (2006): FT, binding site mutation
Terminator sequence; Absolute position; Position from stop codon; Free energy [kcal/mol]
Downstream of
TAACATTTGAGAATAGGGAGTTGAGCGTATTTGCTTATACTCCTTATTTTCTCTTAAG >>>>>>>>>> <<<<<<<<<<<
ybcO
ATGAAACGGTCCTTCCTATAAGCAGGAAGGTTTTTTAATGAAATA >>>>>>> <<<<<<<
ybdE
